Reaction: gamma-L-glutamyl-L-cysteinyl-glycine:spermidine ligase (ADP-forming)
KEGG reaction R01917

Equation:
ATP + Glutathione + Spermidine <=> ADP + Orthophosphate + Glutathionylspermidine

Compounds:
ATP (C00002, C10H16N5O13P3)
ADP (C00008, C10H15N5O10P2)
Orthophosphate (C00009, H3PO4)
Glutathione (C00051, C10H17N3O6S)
Spermidine (C00315, C7H19N3)
Glutathionylspermidine (C05730, C17H34N6O5S)

Substrate-product pairs:
ATP / ADP (RC00002)
Glutathione / Glutathionylspermidine (RC00090)
Spermidine / Glutathionylspermidine (RC00096)

Pathways:
Glutathione metabolism (map00480)
Metabolic pathways (map01100)

Enzymes:
glutathionylspermidine synthase (EC 6.3.1.8)
trypanothione synthase (EC 6.3.1.9)

Orthologs:
glutathionylspermidine amidase/synthetase (gsp, K01460): E. coli gss
trypanothione synthetase/amidase (TRYS, K01833)
glutathionylspermidine synthase (GSP, K01917)

Cross-references:
RHEA: 21275
